Automatic matches of the figure's words to Mus musculus gene names (unchecked): Pdk1, gs, Gs

Caption: Intracellular insulin signaling pathway in skeletal muscle. Binding of insulin to insulin receptors (IR) on the plasma membrane promotes tyrosine autophosphorylation at the IR, which in turn induces tyrosine phosphorylation of the IR substrate (IRS). IRS activates the downstream substrate phosphatidylinositol 3-kinases (PI3K)/protein kinase B (AKT) pathway, and the activated AKT leads to increased glucose uptake and glycogen synthesis by inducing phosphorylation of AKT substrate of 160 kDa (AS160) and glycogen synthase kinase 3 (GSK3), respectively. Activated AS160 increases glucose uptake by mediating the translocation of glucose transporter type 4 (GLUT4) from the cytoplasm to the plasma membrane. Intracellular glucose is used for adenosine triphosphate (ATP) generation and glycogen synthesis. Tyr, tyrosine; Ser, serine; PIP2, phosphatidylinositol 4,5-bisphosphate; PIP3, phosphatidylinositol (3,4,5)-triphosphate; PDK1, phosphatidylinositide-dependent protein kinase 1; mTORC2, mammalian target of rapamycin complex 2; FOXO1, forkhead box protein O1; GS, glycogen synthase; acetyl-CoA, acetyl coenzyme A; TCA, tricarboxylic acid cycle; ETC, electron transport chain; ROS, reactive oxygen species.
Paper: Can antioxidants be effective therapeutics for type 2 diabetes?. Soyoung Park, et al. Yeungnam Univ J Med. 2021 Apr;38(2):83-94. PMC8016622, F2
Pathway figure: Intracellular insulin signaling pathway in skeletal muscle
